Glycine biosynthesis in Pseudoalteromonas atlantica (strain T6c / ATCC BAA-1087)

Class: Amino-acid biosynthesis

Sub-pathway: glycine from L-serine
Step 1 of 1: Serine hydroxymethyltransferase, gene glyA (Patl_1299), UniProt Q15WB3, EC 2.1.2.1
  (6R)-5,10-methylene-5,6,7,8-tetrahydrofolate + glycine + H2O = (6S)-5,6,7,8-tetrahydrofolate + L-serine [RHEA:15481]
  Cofactors: pyridoxal 5'-phosphate
  Location: Cytoplasm
  Function: Catalyzes the reversible interconversion of serine and glycine with tetrahydrofolate (THF) serving as the one-carbon carrier. This reaction serves as the major source of one-carbon groups required for the biosynthesis of purines, thymidylate, methionine, and other important biomolecules. Also exhibits THF-independent aldolase activity toward beta-hydroxyamino acids, producing glycine and aldehydes, via a retro-aldol mechanism.
  Evidence for the pathway: by sequence model
